L-tryptophan biosynthesis in Caulobacter vibrioides (strain NA1000 / CB15N) (Caulobacter crescentus)

Class: Amino-acid biosynthesis

Sub-pathway: L-tryptophan from chorismate
Step 2 of 5: Anthranilate phosphoribosyltransferase, gene trpD (CCNA_01975), UniProt B8GWP8, EC 2.4.2.18
  N-(5-phospho-beta-D-ribosyl)anthranilate + diphosphate = 5-phospho-alpha-D-ribose 1-diphosphate + anthranilate [RHEA:11768]
  Cofactors: Mg(2+)
  Function: Catalyzes the transfer of the phosphoribosyl group of 5-phosphorylribose-1-pyrophosphate (PRPP) to anthranilate to yield N-(5'-phosphoribosyl)-anthranilate (PRA).
  Evidence for the pathway: by sequence model
Step 4 of 5: Indole-3-glycerol phosphate synthase, gene trpC (CCNA_01976), UniProt B8GWP9, EC 4.1.1.48
  1-(2-carboxyphenylamino)-1-deoxy-D-ribulose 5-phosphate + H(+) = (1S,2R)-1-C-(indol-3-yl)glycerol 3-phosphate + CO2 + H2O [RHEA:23476]
  Evidence for the pathway: by sequence model
Step 5 of 5: Tryptophan synthase alpha chain, gene trpA (CCNA_03657), UniProt B8H661, EC 4.2.1.20
  (1S,2R)-1-C-(indol-3-yl)glycerol 3-phosphate + L-serine = D-glyceraldehyde 3-phosphate + L-tryptophan + H2O [RHEA:10532]
  Function: The alpha subunit is responsible for the aldol cleavage of indoleglycerol phosphate to indole and glyceraldehyde 3-phosphate.
  Evidence for the pathway: by sequence model
